A mathematical model


Rules and equations
- d(MT1)/dt = v2 + v6 + v12 - (2 * v2 + v3 + v5 + v12)
- d(MT1cat)/dt = v2
- d(MT1t)/dt = v2
- d(T2)/dt = -(v3 + v7)
- d(MT1_T2)/dt = v3 - v4
- d(M2p)/dt = -v4
- d(MT1_T2_M2p)/dt = v5 - v4
- d(MT1_T2_M2p_MT1)/dt = v5 - v6
- d(MT1_T2_star)/dt = -v6
- d(M2)/dt = v6 + v10 - (v7 + v9)
- d(M2_T2)/dt = v7 - v8
- d(M2_T2_star)/dt = v8
- d(M2_C1)/dt = v9
- d(C1)/dt = -(v9 + v10 + v12)
- d(C1D)/dt = v10 + v12
- v2 = -kshed_MT1 * MT1 * MT1
- v3 = kon_MT1T2 * MT1 * T2 - koff_MT1T2 * MT1_T2
- v4 = kon_MT1T2M2p * M2p * MT1_T2 - koff_MT1T2M2p * MT1_T2_M2p
- v5 = kon_MT1T2M2pMT1 * MT1 * MT1_T2_M2p - koff_MT1T2M2pMT1 * MT1_T2_M2p_MT1
- v6 = -kact_M2 * MT1_T2_M2p_MT1
- v7 = kon_M2T2 * M2 * T2 - koff_M2T2 * M2_T2
- v8 = kiso_M2T2 * M2_T2 - k_iso_M2T2 * M2_T2_star
- v9 = kon_M2C1 * M2 * C1 - koff_M2C1 * M2_C1
- v10 = kcat_M2C1 * M2 * C1 / (km_M2C1 + C1)
- v12 = kcat_MT1C1 * MT1 * C1 / (km_MT1C1 + C1)

Parameters
MT1 = 1e-08 molar; MT1cat = 0 molar; MT1t = 0 molar; T2 = 4e-09 molar; MT1_T2 = 0 molar; M2p = 5e-08 molar; MT1_T2_M2p = 0 molar; MT1_T2_M2p_MT1 = 0 molar; MT1_T2_star = 0 molar; M2 = 3e-11 molar; M2_T2 = 0 molar; M2_T2_star = 0 molar
M2_C1 = 0 molar; C1 = 0.000176 molar; C1D = 0 molar; kon_M2T2 = 5.9e+06 second order rate constant; koff_M2T2 = 6.3 first order rate constant; kiso_M2T2 = 33 first order rate constant; k_iso_M2T2 = 2e-08 first order rate constant; kon_M2C1 = 2600 second order rate constant; koff_M2C1 = 0.0021 first order rate constant; kcat_M2C1 = 0.0045 first order rate constant; kact_M2 = 0.02 first order rate constant; kon_MT1T2M2p = 140000 second order rate constant
koff_MT1T2M2p = 0.0047 first order rate constant; kon_MT1T2M2pMT1 = 3000 second order rate constant; koff_MT1T2M2pMT1 = 0.0009 first order rate constant; kcat_MT1C1 = 0.00197 first order rate constant; kshed_MT1 = 2800 second order rate constant; kon_MT1T2 = 3.54e+06 second order rate constant; koff_MT1T2 = 20.2 first order rate constant; km_M2C1 = 8.5e-06 molar; km_MT1C1 = 8.5e-06 molar

This is Karagiannis2004_CollagenIproteolysis (BioModels MODEL0911270007).

Publication: PMID 15252025

This a model from the article:
A theoretical model of type I collagen proteolysis by matrix metalloproteinase (MMP) 2 and membrane type 1 MMP in the presence of tissue inhibitor of metalloproteinase 2.
Karagiannis ED, Popel AS. J Biol Chem 2004 Sep 10;279(37):39105-14 15252025 ,
Abstract:
One well documented family of enzymes responsible for the proteolytic processes that occur in the extracellular matrix is the soluble and membrane-associated matrix metalloproteinases. Here we present the first theoretical model of the biochemical network describing the proteolysis of collagen I by matrix metalloproteinases 2 (MMP2) and membrane type 1 matrix metalloproteinases (MT1-MMP) in the presence of the tissue inhibitor of metalloproteinases 2 (TIMP2) in a bulk, cell-free, well stirred environment. The model can serve as a tool for describing quantitatively the activation of the MMP2 proenzyme (pro-MMP2), the ectodomain shedding of MT1-MMP, and the collagenolysis arising from both of the enzymes. We show that pro-MMP2 activation, a process that involves a trimer formation of the proenzyme with TIMP2 and MT1-MMP, is suppressed at high inhibitor levels and paradoxically attains maximum only at intermediate TIMP2 concentrations. We also calculate the conditions for which pro-MMP2 activation is maximal. Furthermore we demonstrate that the ectodomain shedding of MT1-MMP can serve as a mechanism controlling the MT1-MMP availability and therefore the pro-MMP2 activation. Finally the proteolytic synergism of MMP2 and MT1-MMP is introduced and described quantitatively. The model provides us a tool to determine the conditions under which the synergism is optimized. Our approach is the first step toward a more complete description of the proteolytic processes that occur in the extracellular matrix and include a wider spectrum of enzymes and substrates as well as naturally occurring or artificial inhibitors.
This model was taken from the CellML repository and automatically converted to SBML.
The original model was: Karagiannis ED, Popel AS. (2004) - version01